EC 4.2.3.7: pentalenene synthase (BRENDA)
KEGG pathways: Biosynthesis of secondary metabolites; Sesquiterpenoid and triterpenoid biosynthesis
MetaCyc pathways: neopentalenoketolactone and pentalenate biosynthesis; pentalenolactone biosynthesis

Protein:
- Streptomyces exfoliatus, Streptomyces exfoliatus UC5319 [Pemberton 2016]
- UC5319; Streptomyces sp., Streptomyces sp. UC5319 [Cane 1983, Cane 1987, Cane 1990, Cane 1988, Cane 1994b]
- penA (Q55012); Streptomyces exfoliatus, Streptomyces exfoliatus UC5319 [Seemann 1999, Seemann 2002, Lesburg 1995, Zu 2012, Melillo 2012, Rosso 2015]
- penA (Q55012) (UC5319); Streptomyces exfoliatus, Streptomyces exfoliatus UC5319 [Cane 1994a, Lesburg 1997]
- penA (Q55012) (in this theoretical study Streptomyces is given as an example for a pentalenene synthesizing organism); Streptomyces exfoliatus [Gutta 2006]

Reaction and mechanism:
- (2E,6E)-farnesyl diphosphate = pentalenene + diphosphate (mechanism); Streptomyces sp. [Cane 1988, Lesburg 1997]
- (2E,6E)-farnesyl diphosphate = pentalenene + diphosphate (stereochemistry); Streptomyces sp. [Cane 1990, Cane 1988]
- (2E,6E)-farnesyl diphosphate = pentalenene + diphosphate (stereochemistry, SE reaction type); Streptomyces sp. [Cane 1994b]

Natural substrates and products:
- (2E,6E)-farnesyl diphosphate -> pentalenene + diphosphate; Streptomyces exfoliatus, Streptomyces exfoliatus UC5319 [Pemberton 2016, Rosso 2015]
- 2-trans,6-trans-farnesyl diphosphate -> pentalenene + diphosphate (the study describes theoretical studies on the cyclization reaction); Streptomyces exfoliatus [Gutta 2006]
- farnesyl diphosphate -> pentalenene + diphosphate; Streptomyces sp., Streptomyces sp. UC5319 [Cane 1983, Cane 1987, Cane 1990, Cane 1988]

Substrates and products:
- isotopically sensitive branching experiments support a mechanism for pentalenene formation involving a 7-protoilludyl cation intermediate; Streptomyces exfoliatus [Zu 2012]
- (2E,6E)-farnesyl diphosphate -> pentalenene + diphosphate; Streptomyces exfoliatus [Lesburg 1995]
- 2-trans,6-trans-farnesyl diphosphate -> pentalenene + diphosphate; Streptomyces sp., Streptomyces sp. UC5319 [Cane 1987]
- farnesyl diphosphate -> pentalenene + diphosphate; Streptomyces exfoliatus, Streptomyces exfoliatus UC5319 [Cane 1994a, Seemann 1999]
- farnesyl diphosphate -> pentalenene + diphosphate (product: mutant H309A produces 81% pentalenene and 13.4% Delta6-protoilludene, accompanied by minor quantities of germacrene A); Streptomyces exfoliatus [Zu 2012]
- farnesyl diphosphate -> pentalenene + diphosphate (the initial step in the reaction is probably a cyclization of farnesyl diphosphate to form humulene); Streptomyces sp., Streptomyces sp. UC5319 [Cane 1990]
- farnesyl diphosphate -> pentalenene + diphosphate (trans,trans); Streptomyces sp., Streptomyces sp. UC5319 [Cane 1987, Cane 1988]

Metals and ions:
- Mg2+ (absolute requirement); Streptomyces exfoliatus [Cane 1994a]
- Mg2+ (divalent metal required, Mg2+ or Mn2+); Streptomyces sp. [Cane 1987]
- Mg2+ (required); Streptomyces exfoliatus [Lesburg 1995, Pemberton 2016, Rosso 2015]
- Mn2+ (divalent metal required, Mg2+ or Mn2+, inhibition above 2.5 mM); Streptomyces sp. [Cane 1987]

Inhibitors (-):
- diphosphate; Streptomyces exfoliatus [Cane 1994a]
- diphosphate (plus pentalene: no inhibition alone, both products bind cooperatively at the active site); Streptomyces sp. [Cane 1987]
- Mn2+ (divalent metal required, Mg2+ or Mn2+, inhibition above 2.5 mM); Streptomyces sp. [Cane 1987]
- Pentalenene plus diphosphate (no inhibition alone, both products bind cooperatively at the active site); Streptomyces sp. [Cane 1987]

Ki:
- 0.0032 mM for diphosphate; Streptomyces exfoliatus [Cane 1994a]

KM:
- 0.00016 mM for (2E,6E)-farnesyl diphosphate (mutant enzyme W308F, pH and temperature not specified in the publication); Streptomyces exfoliatus [Rosso 2015]
- 0.00019 mM for (2E,6E)-farnesyl diphosphate (mutant enzyme H309A, pH and temperature not specified in the publication); Streptomyces exfoliatus [Rosso 2015]
- 0.00025 mM for (2E,6E)-farnesyl diphosphate (mutant enzyme H309S, pH and temperature not specified in the publication); Streptomyces exfoliatus [Rosso 2015]
- 0.0003 mM for (2E,6E)-farnesyl diphosphate (mutant enzyme F77Y, pH and temperature not specified in the publication); Streptomyces exfoliatus [Rosso 2015]
- 0.0003 mM for farnesyl diphosphate (30°C, pH 8.2); Streptomyces exfoliatus [Seemann 1999]
- 0.00031 mM for farnesyl diphosphate (30°C, pH 8.2); Streptomyces exfoliatus [Cane 1994a]
- 0.00033 mM for (2E,6E)-farnesyl diphosphate (mutant enzyme H309C, pH and temperature not specified in the publication); Streptomyces exfoliatus [Rosso 2015]
- 0.00077 mM for (E,E)-farnesyl diphosphate (30°C, pH 8.4); Streptomyces sp. [Cane 1987]
- 0.00143 mM for (2E,6E)-farnesyl diphosphate (mutant enzyme H309F, pH and temperature not specified in the publication); Streptomyces exfoliatus [Rosso 2015]
- 0.00228 mM for (2E,6E)-farnesyl diphosphate (mutant enzyme D84E, pH and temperature not specified in the publication); Streptomyces exfoliatus [Rosso 2015]
- 0.0026 mM for (2E,6E)-farnesyl diphosphate (mutant enzyme D81E, pH and temperature not specified in the publication); Streptomyces exfoliatus [Rosso 2015]
- 0.00698 mM for (2E,6E)-farnesyl diphosphate (mutant enzyme D80E, pH and temperature not specified in the publication); Streptomyces exfoliatus [Rosso 2015]
- 0.0166 mM for (2E,6E)-farnesyl diphosphate (mutant enzyme N219D, pH and temperature not specified in the publication); Streptomyces exfoliatus [Rosso 2015]

Specific activity:
- 0.287 µmol/min/mg (30°C, pH 8.4); Streptomyces sp. [Cane 1987]
- 0.324 µmol/min/mg (30°C, pH 8.2); Streptomyces exfoliatus [Cane 1994a]

Function:
- physiological function (expression in Xanthophyllomyces dendrorhous with concurrent knock out of the native crtE or crtYB genes. The transformations result in white colonies, showing a complete shutdown of the carotenoid production. All the mutant strains produce the sesquiterpene pentalenene and show no difference in growth when compared to the wild-type strain); Streptomyces exfoliatus [Melillo 2012]

Source tissue:
- cell culture (from a 60 h cell culture); Streptomyces sp. [Cane 1983]

Variants:
- D80E (the mutation influences binding of the required divalent Mg2+ cofactor); Streptomyces exfoliatus [Rosso 2015]
- D81E (the mutation influences binding of the required divalent Mg2+ cofactor); Streptomyces exfoliatus [Rosso 2015]
- D84E (the mutation influences binding of the required divalent Mg2+ cofactor); Streptomyces exfoliatus [Rosso 2015]
- F77Y (compared to wild type, kcat/Km value is 20fold lower); Streptomyces exfoliatus [Seemann 2002]
- F77Y (the mutant exhibits nearly full wild type activity); Streptomyces exfoliatus [Rosso 2015]
- H309A (active site mutant); Streptomyces exfoliatus [Zu 2012]
- H309A (retains enzymatic activity, minor increase in Km-value); Streptomyces exfoliatus [Seemann 1999]
- H309A (the mutant exhibits nearly full wild type activity); Streptomyces exfoliatus [Rosso 2015]
- H309C (retains enzymatic activity, minor increase in Km-value); Streptomyces exfoliatus [Seemann 1999]
- H309C (the mutant exhibits nearly full wild type activity); Streptomyces exfoliatus [Rosso 2015]
- H309F (reaction products are pentalene plus varying proportions of (+)-germacrene A and protoilludene); Streptomyces exfoliatus [Seemann 2002]
- H309F (retains enzymatic activity, minor increase in Km-value); Streptomyces exfoliatus [Seemann 1999]
- H309F (the mutant exhibits nearly full wild type activity); Streptomyces exfoliatus [Rosso 2015]
- H309S (retains enzymatic activity, minor increase in Km-value); Streptomyces exfoliatus [Seemann 1999]
- H309S (the mutant exhibits nearly full wild type activity); Streptomyces exfoliatus [Rosso 2015]
- N219A (catalytically inactive); Streptomyces exfoliatus [Seemann 2002]
- N219D (compared to wild type, kcat/Km value is 3300fold lower, reaction products are pentalene plus beta-caryophyllene); Streptomyces exfoliatus [Seemann 2002]
- N219D (the mutation influences binding of the required divalent Mg2+ cofactor); Streptomyces exfoliatus [Rosso 2015]
- N219L (catalytically inactive); Streptomyces exfoliatus [Seemann 2002]
- N219L (the mutation influences binding of the required divalent Mg2+ cofactor); Streptomyces exfoliatus [Rosso 2015]
- W308F (reaction products are pentalene plus varying proportions of (+)-germacrene A); Streptomyces exfoliatus [Seemann 2002]
- W308F (the mutant exhibits nearly full wild type activity); Streptomyces exfoliatus [Rosso 2015]
- W308F/H309F (reaction products are pentalene plus varying proportions of (+)-germacrene A); Streptomyces exfoliatus [Seemann 2002]

Subunits:
- x * 41000, SDS-PAGE; Streptomyces exfoliatus [Cane 1994a]
- monomer (1 * 42500); Streptomyces exfoliatus [Lesburg 1995]

Molecular weight:
- 41000 Da (x * 41000, SDS-PAGE); Streptomyces exfoliatus [Cane 1994a]
- 42500 Da (1 * 42500); Streptomyces exfoliatus [Lesburg 1995]
- 57000 Da; Streptomyces sp. [Cane 1987]
- 57000 Da (gel filtration); Streptomyces sp. [Cane 1983]

pH optimum:
- 8.2-8.4; Streptomyces exfoliatus [Cane 1994a]
- 8.4; Streptomyces sp. [Cane 1987]

Temperature optimum:
- 30 °C (assay at); Streptomyces sp. [Cane 1987]

Storage:
- 4°C, crude enzyme stable for up to 6 days; Streptomyces sp. [Cane 1987]

Crystal structure:
- hanging drop vapor diffusion method, using 1-1.4 M sodium citrate or 1.4-1.8 M ammonium sulfate as precipitant; Streptomyces exfoliatus [Lesburg 1995]

Cloning:
- expressed in Escherichia coli; Streptomyces exfoliatus [Lesburg 1995]
- expression in Xanthophyllomyces dendrorhous; Streptomyces exfoliatus [Melillo 2012]

Purification:
- hydroxyapatite column chromatography and Sephadex 200 gel filtration; Streptomyces exfoliatus [Lesburg 1995]
- partial; Streptomyces sp. [Cane 1987]

Application:
- synthesis (production of pentalenene by expression of pentalenene synthase gene in Xanthophyllomyces dendrorhous with concurrent knock out of the native crtE or crtYB genes. Culturing the yeast in presence of dodecane traps the volatile compounds produced, and no other terpenoids are found as by products); Streptomyces exfoliatus [Melillo 2012]

Names used:
- PenA; Streptomyces exfoliatus [Melillo 2012, Rosso 2015]
- pentalenene synthase; Streptomyces exfoliatus [Gutta 2006]

References:
[Cane 1983] Cane, D.E. Cell-free studies of monoterpene and sesquiterpene biosynthesis (1983), Biochem. Soc. Trans., 11, 510-515.
[Cane 1987] Cane, D.E.; Pargellis, C. Partial purification and characterization of pentalenene synthase (1987), Arch. Biochem. Biophys., 254, 421-429.
[Cane 1990] Cane, D.E.; Oliver, J.S.; Harrison, P.H.M.; Abell, C.; Hubbard, B.R.; Kane, C.T.; Lattman, R. The biosynthesis of pentalenene and pentalenolactone (1990), J. Am. Chem. Soc., 112, 4513-4524.
[Cane 1988] Cane, D.E.; Abell, C.; Lattman, R.; Kane, C.T.; Hubbard, B.R.; Harrison, P.H.M. Pentalenene biosynthesis and the enzymatic cyclisation of farnesyl pyrophosphate. Anti stereochemistry in a biological SE reaction (1988), J. Am. Chem. Soc., 110, 4081-4082.
[Cane 1994a] Cane, D.E.; Sohng, J.K.; Lamberson, C.R.; Rudnicki, S.M.; Wu, Z.; Lloyd, M.D.; Oliver, J.S.; Hubbard, B.R. Pentalenene synthase. Purification, molecular cloning, sequencing, and high-level expression in Escherichia coli of a terpenoid cyclase from Streptomyces UC5319 (1994), Biochemistry, 33, 5846-5857.
[Cane 1994b] Cane, D.E.; Weiner, S.W. Cyclization of farnesyl diphosphate to pentalenene. Orthogonal stereochemistry in an enzyme-catalyzed SE' reaction (1994), Can. J. Chem., 72, 118-127.
[Lesburg 1997] Lesburg, C.A.; Zhai, G.; Cane, D.E.; Christianson, D.W. Crystal structure of pentalenene synthase: mechanistic insights on terpenoid cyclization reactions in biology (1997), Science, 277, 1820-1824.
[Seemann 1999] Seemann, M.; Zhai, G.; Umezawa, K.; Cane, D. Pentalenene synthase. Histidine-309 is not required for catalytic activity (1999), J. Am. Chem. Soc., 121, 591-592.
[Seemann 2002] Seemann, M.; Zhai, G.; de Kraker, J.W.; Paschall, C.M.; Christianson, D.W.; Cane, D.E. Pentalenene synthase. Analysis of active site residues by site-directed mutagenesis (2002), J. Am. Chem. Soc., 124, 7681-7689.
[Gutta 2006] Gutta, P.; Tantillo, D.J. Theoretical studies on farnesyl cation cyclization: pathways to pentalenene (2006), J. Am. Chem. Soc., 128, 6172-6179.
[Lesburg 1995] Lesburg, C.A.; Lloyd, M.D.; Cane, D.E.; Christianson, D.W. Crystallization and preliminary X-ray diffraction analysis of recombinant pentalenene synthase (1995), Protein Sci., 4, 2436-2438.
[Zu 2012] Zu, L.; Xu, M.; Lodewyk, M.W.; Cane, D.E.; Peters, R.J.; Tantillo, D.J. Effect of isotopically sensitive branching on product distribution for pentalenene synthase: support for a mechanism predicted by quantum chemistry (2012), J. Am. Chem. Soc., 134, 11369-11371.
[Melillo 2012] Melillo, E.; Muntendam, R.; Quax, W.J.; Kayser, O. Heterologous expression of pentalenene synthase (PSS) from Streptomyces UC5319 in Xanthophyllomyces dendrorhous (2012), J. Biotechnol., 161, 302-307.
[Pemberton 2016] Pemberton, T.A.; Christianson, D.W. General base-general acid catalysis by terpenoid cyclases (2016), J. Antibiot., 69, 486-493 .
[Rosso 2015] Rosso, C.; Ermondi, G.; Caron, G. GRID/BIOCUBE4mf to rank the influence of mutations on biological processes to design ad hoc mutants (2015), Med. Chem. Res., 24, 2612-2620 .